# type 4 fimbrial biogenesis protein PilN (pilN, PA5043)

Organism: Pseudomonas aeruginosa PAO1
Location: Cytoplasmic Membrane
General function: type IV pilus biogenesis, type IV pilus-dependent motility, type IV pilus biogenesis, type IV pilus biogenesis, type IV pilus-dependent motility, type IV pilus-dependent motility